Alitretinoin
Gallus gallus, Comparative Toxicogenomics Database, MeSH D000077556

Alitretinoin results in decreased expression of mRNA:
- CYP7A1 (PMID 15629111)
